Automatic matches of the figure's words to Mus musculus gene names (unchecked): Mt1, Mt2, Sirt6

Caption: A schematic overview of the mechanism by which melatonin reduces atherosclerotic plaque vulnerability. Melatonin attenuates atherosclerotic plaque vulnerability by suppressing VSMC senescence. This effect is mediated through MT membrane receptor-dependent activation of the SIRT6/Nrf2 signaling pathway. Mel, melatonin; VSMC, vascular smooth muscle cell
Paper: Melatonin attenuates atherosclerotic plaque vulnerability through SIRT6-dependent regulation of vascular smooth muscle cells senescence. Yue Wang, et al. Redox Biol. 2025 Dec;88(NA). PMC12701984, F10
Pathway figure: Schematic overview of the mechanism by which melatonin reduces atherosclerotic plaque vulnerability
